References for The Aminocyclodextrin Ion Channel (Acd-IC) Family (TC 1.D.220)
============================================================

Kumar, N. and N. Madhavan. (2023). Small molecule-derived pH-gated ion transporters. Org Biomol Chem. [Epub: Ahead of Print]
Madhavan, N. and M.S. Gin. (2007). Increasing pH causes faster anion-and cation-transport rates through a synthetic ion channel. Chembiochem 8: 1834-1840.
Zheng, S.P., J.J. Jiang, A. van der Lee, and M. Barboiu. (2020). A Voltage-Responsive Synthetic Cl -Channel Regulated by pH. Angew Chem Int Ed Engl 59: 18920-18926.